Pathway: L-valine biosynthesis
Organism: Xanthomonas campestris pv. campestris (strain 8004)

Class: Amino-acid biosynthesis

Sub-pathway: L-valine from pyruvate
Step 2 of 4: Ketol-acid reductoisomerase (NADP(+)), gene ilvC (XC_0841), UniProt Q4UYF7, EC 1.1.1.86
  (2R)-2,3-dihydroxy-3-methylbutanoate + NADP(+) = (2S)-2-acetolactate + NADPH + H(+) [RHEA:22068]
  (2R,3R)-2,3-dihydroxy-3-methylpentanoate + NADP(+) = (S)-2-ethyl-2-hydroxy-3-oxobutanoate + NADPH + H(+) [RHEA:13493]
  Cofactors: Mg(2+)
  Evidence for the pathway: by sequence model
Step 3 of 4: Dihydroxy-acid dehydratase, gene ilvD (XC_0356), UniProt Q4UZT2, EC 4.2.1.9
  (2R)-2,3-dihydroxy-3-methylbutanoate => 3-methyl-2-oxobutanoate + H2O [RHEA:24809]
  (2R,3R)-2,3-dihydroxy-3-methylpentanoate => (S)-3-methyl-2-oxopentanoate + H2O [RHEA:27694]
  Cofactors: [2Fe-2S] cluster, Mg(2+)
  Evidence for the pathway: by sequence model
